LINC02525 (Homo sapiens): relations recorded in Comparative Toxicogenomics Database

LINC02525 is affected by Aflatoxin B2 alpha [PMID 30157460]; N-methyl-4-phenylpyridinium [PMID 24810058]; dicrotophos [PMID 28302478]; rotenone [PMID 29955902].